Pathway figure: Small GTPases as regulators of cell division
Paper: Small GTPases as regulators of cell division. Rodrigo Militello, et al. Commun Integr Biol. 2013 Sep 1;6(5):e25460. PMC3829921, F1
Text mining of the figure suggests these Homo sapiens genes: RAB21, RAB35, ARF6

Caption: Figure 1. A schematic diagram illustrating the pathways and Rabs involved the exocytic/endocytic boundary in a cytokinesis cell: Modes of transport from early or recycling endosomes to the intracellular bridge (midbody), may involve different pathways regulated by Rab21, Rab11 or Rab35. Moreover, arrive to midbody transport vesicles from the exocutic pathway (labeled with Rab8). We also include in the scheme other Rabs protein (such as Rab4, Rab5 and Rab6) that regulate cell cycle as mentioned in the text.
